Organism: Methylobacillus glycogenes

Sub-pathway: L-threonine from L-aspartate
Step 3 of 5: Homoserine dehydrogenase, gene hom, UniProt P37143, EC 1.1.1.3
  L-aspartate 4-semialdehyde + NADPH + H(+) => L-homoserine + NADP(+) [RHEA:15761]
  L-aspartate 4-semialdehyde + NADH + H(+) => L-homoserine + NAD(+) [RHEA:15757]
  Cofactors: a metal cation
  Evidence for the pathway: by similarity
Step 3 of 5: Homoserine dehydrogenase, gene hom, UniProt P37144, EC 1.1.1.3
  L-homoserine + NADP(+) = L-aspartate 4-semialdehyde + NADPH + H(+) [RHEA:15761]
  L-homoserine + NAD(+) = L-aspartate 4-semialdehyde + NADH + H(+) [RHEA:15757]
Step 4 of 5: Homoserine kinase, gene thrB, UniProt O32378, EC 2.7.1.39
  L-homoserine + ATP = O-phospho-L-homoserine + ADP + H(+) [RHEA:13985]
Step 5 of 5: Threonine synthase, gene thrC, UniProt P37145, EC 4.2.3.1
  O-phospho-L-homoserine + H2O = L-threonine + phosphate [RHEA:10840]
  Cofactors: pyridoxal 5'-phosphate

Pathway: L-threonine biosynthesis (amino-acid biosynthesis) in Methylobacillus glycogenes.
